Organism: Pseudomonas aeruginosa PAO1
Location: Outer Membrane
General function: ferrichrome transport, siderophore transport, transport, ferrichrome transport, cell surface receptor signaling pathway
Specific function: ferrichrome transporter activity, siderophore transmembrane transporter activity, iron ion binding, receptor activity, transporter activity, ferrichrome transporter activity, signaling receptor activity

Gene Ontology
Component: outer membrane; membrane
Function: ferrichrome transporter activity; siderophore transmembrane transporter activity; iron ion binding; receptor activity; transporter activity; ferrichrome transporter activity; signaling receptor activity
Process: ferrichrome transport; siderophore transport; transport; ferrichrome transport; cell surface receptor signaling pathway

Protein: Ferrichrome receptor FiuA Ferrichrome receptor FiuA (fiuA, PA0470); also called fiuA